4-amino-4-deoxy-alpha-L-arabinose undecaprenyl phosphate biosynthesis in Shewanella sediminis (strain HAW-EB3)

Class: Glycolipid biosynthesis

Sub-pathway: 4-amino-4-deoxy-alpha-L-arabinose undecaprenyl phosphate from UDP-4-deoxy-4-formamido-beta-L-arabinose and undecaprenyl phosphate
Step 1 of 2: Undecaprenyl-phosphate 4-deoxy-4-formamido-L-arabinose transferase, gene arnC (Ssed_0925), UniProt A8FRR3, EC 2.4.2.53
  UDP-4-deoxy-4-formamido-beta-L-arabinose + di-trans,octa-cis-undecaprenyl phosphate = 4-deoxy-4-formamido-alpha-L-arabinopyranosyl di-trans,octa-cis-undecaprenyl phosphate + UDP [RHEA:27722]
  Location: Cell inner membrane; Multi-pass membrane protein
  Function: Catalyzes the transfer of 4-deoxy-4-formamido-L-arabinose from UDP to undecaprenyl phosphate. The modified arabinose is attached to lipid A and is required for resistance to polymyxin and cationic antimicrobial peptides.
  Evidence for the pathway: by sequence model
Step 2 of 2: Probable 4-deoxy-4-formamido-L-arabinose-phosphoundecaprenol deformylase ArnD, gene arnD (Ssed_0923), UniProt A8FRR1, EC 3.5.1.n3
  4-deoxy-4-formamido-alpha-L-arabinopyranosyl di-trans,octa-cis-undecaprenyl phosphate + H2O = 4-amino-4-deoxy-alpha-L-arabinopyranosyl di-trans,octa-cis-undecaprenyl phosphate + formate [RHEA:27734]
  Evidence for the pathway: by sequence model
